# yjgH

Organism: Escherichia coli K-12 MG1655
Source: RegulonDB 14.5
Location: 4472814-4473209, reverse strand
Promoter sequences: the transcription start is the capital letter

Genes in order:
1. yjgH (b4248): RutC family protein YjgH

Transcription units:
- yjgH; activated by ppGpp. Weak evidence.
